Reaction: H2O + Phe-Met <-> Methionine + Phenylalanine (SABIO-RK)

Lactococcus lactis subsp. cremoris: Dipeptidases (EC 3.4.13), pepV (Q84BV1). Source: Characterization and kinetic analysis of enzyme-substrate recognition by three recombinant lactococcal PepVs (PMID 16962986).
  Phe-Met + H2O => Phenylalanine + Methionine; rate law Michaelis-Menten; recombinant; pH 7.5, 37 °C; kcat/Km(Phe-Met) 1.05e+06 M^-1 s^-1, kcat 121 ± 5 s^-1, Km(Phe-Met) 0.00012 ± 1e-05 M
Lactococcus lactis subsp. hordniae: Dipeptidases (EC 3.4.13), pepV (Q84BU9). Source: Characterization and kinetic analysis of enzyme-substrate recognition by three recombinant lactococcal PepVs (PMID 16962986).
  Phe-Met + H2O => Methionine + Phenylalanine; rate law Michaelis-Menten; recombinant; pH 7.5, 37 °C; Km(Phe-Met) 6e-05 ± 1e-05 M, kcat 101 ± 4 s^-1, kcat/Km(Phe-Met) 1.61e+06 M^-1 s^-1
Lactococcus lactis subsp. lactis bv. Diacetylactis: Dipeptidases (EC 3.4.13), pepV (Q83U23). Source: Characterization and kinetic analysis of enzyme-substrate recognition by three recombinant lactococcal PepVs (PMID 16962986).
  Phe-Met + H2O => Phenylalanine + Methionine; rate law Michaelis-Menten; recombinant; pH 7.5, 37 °C; kcat 109 ± 3 s^-1, kcat/Km(Phe-Met) 1.11e+06 M^-1 s^-1, Km(Phe-Met) 0.0001 ± 1e-05 M